ModelSEED model template for Gram-positive bacteria, version 7. Each reaction is followed by the functional roles that bring it into a model.

NADH + 2 H+ + But-2-enoyl-[acyl-carrier protein] => NAD + Butyryl-ACP (rxn05322; conditional)
  requires: Enoyl-[acyl-carrier-protein] reductase [NADH] (EC 1.3.1.9) OR Enoyl-[acyl-carrier-protein] reductase [FMN, NADH] (EC 1.3.1.9), FabK => refractory to triclosan OR Enoyl-[acyl-carrier-protein] reductase [NADH] (EC 1.3.1.9), FabV => refractory to triclosan OR Enoyl-[acyl-carrier-protein] reductase of FASI (EC 1.3.1.9)
NADH + 2 H+ + (2E)-Tetradecenoyl-[acp] => NAD + Myristoyl-ACP (rxn05323; conditional)
  requires: Enoyl-[acyl-carrier-protein] reductase [NADH] (EC 1.3.1.9) OR Enoyl-[acyl-carrier-protein] reductase [FMN, NADH] (EC 1.3.1.9), FabK => refractory to triclosan OR Enoyl-[acyl-carrier-protein] reductase [NADH] (EC 1.3.1.9), FabV => refractory to triclosan OR Enoyl-[acyl-carrier-protein] reductase of FASI (EC 1.3.1.9)
NADH + 2 H+ + (2E)-Dodecenoyl-[acp] => NAD + Dodecanoyl-ACP (rxn05324; conditional)
  requires: Enoyl-[acyl-carrier-protein] reductase [NADH] (EC 1.3.1.9) OR Enoyl-[acyl-carrier-protein] reductase [FMN, NADH] (EC 1.3.1.9), FabK => refractory to triclosan OR Enoyl-[acyl-carrier-protein] reductase [NADH] (EC 1.3.1.9), FabV => refractory to triclosan OR Enoyl-[acyl-carrier-protein] reductase of FASI (EC 1.3.1.9)
NADH + H+ + (2E)-Octenoyl-[acp] => NAD + Octanoyl-ACP (rxn05325; conditional)
  requires: Enoyl-[acyl-carrier-protein] reductase [NADH] (EC 1.3.1.9) OR Enoyl-[acyl-carrier-protein] reductase [FMN, NADH] (EC 1.3.1.9), FabK => refractory to triclosan OR Enoyl-[acyl-carrier-protein] reductase [NADH] (EC 1.3.1.9), FabV => refractory to triclosan OR Enoyl-[acyl-carrier-protein] reductase of FASI (EC 1.3.1.9)
NADH + H+ + (2E)-Hexenoyl-[acp] => NAD + Hexanoyl-ACP (rxn05326; conditional)
  requires: Enoyl-[acyl-carrier-protein] reductase [NADH] (EC 1.3.1.9) OR Enoyl-[acyl-carrier-protein] reductase [FMN, NADH] (EC 1.3.1.9), FabK => refractory to triclosan OR Enoyl-[acyl-carrier-protein] reductase [NADH] (EC 1.3.1.9), FabV => refractory to triclosan OR Enoyl-[acyl-carrier-protein] reductase of FASI (EC 1.3.1.9)
NADH + 2 H+ + (2E)-Decenoyl-[acp] => NAD + Decanoyl-ACP (rxn05327; conditional)
  requires: Enoyl-[acyl-carrier-protein] reductase [NADH] (EC 1.3.1.9) OR Enoyl-[acyl-carrier-protein] reductase [FMN, NADH] (EC 1.3.1.9), FabK => refractory to triclosan OR Enoyl-[acyl-carrier-protein] reductase [NADH] (EC 1.3.1.9), FabV => refractory to triclosan OR Enoyl-[acyl-carrier-protein] reductase of FASI (EC 1.3.1.9)
(2E)-Decenoyl-[acp] <=> cis-3-Decenoyl-[acyl-carrier protein] (rxn07455; conditional)
  requires: 3-hydroxyacyl-[acyl-carrier-protein] dehydratase, FabA form (EC 4.2.1.59) OR 3-hydroxyacyl-[acyl-carrier-protein] dehydratase, FabA form (EC 4.2.1.59) @ Trans-2-decenoyl-[acyl-carrier-protein] isomerase (EC 5.3.3.14) OR trans-2-decenoyl-[acyl-carrier protein] isomerase (EC 5.3.3.14)
NADH + H+ + (2E)-Hexadecenoyl-[acp] => NAD + hexadecanoyl-acp (rxn05328; conditional)
  requires: Enoyl-[acyl-carrier-protein] reductase [NADH] (EC 1.3.1.9) OR Enoyl-[acyl-carrier-protein] reductase [FMN, NADH] (EC 1.3.1.9), FabK => refractory to triclosan OR Enoyl-[acyl-carrier-protein] reductase [NADH] (EC 1.3.1.9), FabV => refractory to triclosan OR Enoyl-[acyl-carrier-protein] reductase of FASI (EC 1.3.1.9)
(R)-3-Hydroxybutanoyl-[acyl-carrier protein] <=> H2O + But-2-enoyl-[acyl-carrier protein] (rxn05329; conditional)
  requires: 3-hydroxyacyl-[acyl-carrier-protein] dehydratase, FabA form (EC 4.2.1.59) OR 3-hydroxyacyl-[acyl-carrier-protein] dehydratase, FabZ form (EC 4.2.1.59)
D-3-Hydroxyhexanoyl-[acp] <=> H2O + (2E)-Hexenoyl-[acp] (rxn05330; conditional)
  requires: 3-hydroxyacyl-[acyl-carrier-protein] dehydratase, FabA form (EC 4.2.1.59) OR 3-hydroxyacyl-[acyl-carrier-protein] dehydratase, FabZ form (EC 4.2.1.59)
D-3-Hydroxydodecanoyl-[acp] <=> H2O + (2E)-Dodecenoyl-[acp] (rxn05331; conditional)
  requires: 3-hydroxyacyl-[acyl-carrier-protein] dehydratase, FabA form (EC 4.2.1.59) OR 3-hydroxyacyl-[acyl-carrier-protein] dehydratase, FabZ form (EC 4.2.1.59)
R-3-hydroxypalmitoyl-acyl-carrierprotein- <=> H2O + (2E)-Hexadecenoyl-[acp] (rxn05332; conditional)
  requires: 3-hydroxyacyl-[acyl-carrier-protein] dehydratase, FabA form (EC 4.2.1.59) OR 3-hydroxyacyl-[acyl-carrier-protein] dehydratase, FabZ form (EC 4.2.1.59)
(R)-3-Hydroxydecanoyl-[acyl-carrier protein] <=> H2O + H+ + (2E)-Decenoyl-[acp] (rxn05333; conditional)
  requires: 3-hydroxyacyl-[acyl-carrier-protein] dehydratase, FabA form (EC 4.2.1.59) OR 3-hydroxyacyl-[acyl-carrier-protein] dehydratase, FabZ form (EC 4.2.1.59)
(R)-3-Hydroxyoctanoyl-[acyl-carrier protein] <=> H2O + (2E)-Octenoyl-[acp] (rxn05334; conditional)
  requires: 3-hydroxyacyl-[acyl-carrier-protein] dehydratase, FabA form (EC 4.2.1.59) OR 3-hydroxyacyl-[acyl-carrier-protein] dehydratase, FabZ form (EC 4.2.1.59)
HMA <=> H2O + (2E)-Tetradecenoyl-[acp] (rxn05335; conditional)
  requires: 3-hydroxyacyl-[acyl-carrier-protein] dehydratase, FabA form (EC 4.2.1.59) OR 3-hydroxyacyl-[acyl-carrier-protein] dehydratase, FabZ form (EC 4.2.1.59)
NADP + R-3-hydroxypalmitoyl-acyl-carrierprotein- <=> NADPH + 3-oxohexadecanoyl-acp (rxn05336; conditional)
  requires: 3-oxoacyl-[acyl-carrier protein] reductase (EC 1.1.1.100) OR 3-oxoacyl-[acyl-carrier protein] reductase (EC 1.1.1.100), FadG OR 3-oxoacyl-[ACP] reductase (EC 1.1.1.100) FadG2, NOT involved in fatty acid synthesis OR 3-oxoacyl-[ACP] reductase (EC 1.1.1.100) OR 3-oxoacyl-[acyl-carrier-protein] reductase of FASI (EC 1.1.1.100) OR 3-oxoacyl reductase (EC 1.1.1.100)
NADP + D-3-Hydroxyhexanoyl-[acp] <=> NADPH + 3-Oxohexanoyl-[acp] (rxn05337; conditional)
  requires: 3-oxoacyl-[acyl-carrier protein] reductase (EC 1.1.1.100) OR 3-oxoacyl-[acyl-carrier protein] reductase (EC 1.1.1.100), FadG OR 3-oxoacyl-[ACP] reductase (EC 1.1.1.100) FadG2, NOT involved in fatty acid synthesis OR 3-oxoacyl-[ACP] reductase (EC 1.1.1.100) OR 3-oxoacyl-[acyl-carrier-protein] reductase of FASI (EC 1.1.1.100) OR 3-oxoacyl reductase (EC 1.1.1.100)
NADP + (R)-3-Hydroxydecanoyl-[acyl-carrier protein] <=> NADPH + H+ + 3-oxodecanoyl-acp (rxn05338; conditional)
  requires: 3-oxoacyl-[acyl-carrier protein] reductase (EC 1.1.1.100) OR 3-oxoacyl-[acyl-carrier protein] reductase (EC 1.1.1.100), FadG OR 3-oxoacyl-[ACP] reductase (EC 1.1.1.100) FadG2, NOT involved in fatty acid synthesis OR 3-oxoacyl-[ACP] reductase (EC 1.1.1.100) OR 3-oxoacyl-[acyl-carrier-protein] reductase of FASI (EC 1.1.1.100) OR 3-oxoacyl reductase (EC 1.1.1.100)
NADP + (R)-3-Hydroxybutanoyl-[acyl-carrier protein] <=> NADPH + Acetoacetyl-ACP (rxn05339; conditional)
  requires: 3-oxoacyl-[acyl-carrier protein] reductase (EC 1.1.1.100) OR 3-oxoacyl-[acyl-carrier protein] reductase (EC 1.1.1.100), FadG OR 3-oxoacyl-[ACP] reductase (EC 1.1.1.100) FadG2, NOT involved in fatty acid synthesis OR 3-oxoacyl-[ACP] reductase (EC 1.1.1.100) OR 3-oxoacyl-[acyl-carrier-protein] reductase of FASI (EC 1.1.1.100) OR 3-oxoacyl reductase (EC 1.1.1.100)
NADP + D-3-Hydroxydodecanoyl-[acp] <=> NADPH + 3-oxododecanoyl-acp (rxn05340; conditional)
  requires: 3-oxoacyl-[acyl-carrier protein] reductase (EC 1.1.1.100) OR 3-oxoacyl-[acyl-carrier protein] reductase (EC 1.1.1.100), FadG OR 3-oxoacyl-[ACP] reductase (EC 1.1.1.100) OR 3-oxoacyl-[acyl-carrier-protein] reductase of FASI (EC 1.1.1.100) OR 3-oxoacyl reductase (EC 1.1.1.100)
NADP + (R)-3-Hydroxyoctanoyl-[acyl-carrier protein] <=> NADPH + H+ + 3-oxooctanoyl-acp (rxn05341; conditional)
  requires: 3-oxoacyl-[acyl-carrier protein] reductase (EC 1.1.1.100) OR 3-oxoacyl-[acyl-carrier protein] reductase (EC 1.1.1.100), FadG OR 3-oxoacyl-[ACP] reductase (EC 1.1.1.100) FadG2, NOT involved in fatty acid synthesis OR 3-oxoacyl-[ACP] reductase (EC 1.1.1.100) OR 3-oxoacyl-[acyl-carrier-protein] reductase of FASI (EC 1.1.1.100) OR 3-oxoacyl reductase (EC 1.1.1.100)
NADP + HMA <=> NADPH + 3-oxotetradecanoyl-acp (rxn05342; conditional)
  requires: 3-oxoacyl-[acyl-carrier protein] reductase (EC 1.1.1.100) OR 3-oxoacyl-[acyl-carrier protein] reductase (EC 1.1.1.100), FadG OR 3-oxoacyl-[ACP] reductase (EC 1.1.1.100) OR 3-oxoacyl-[acyl-carrier-protein] reductase of FASI (EC 1.1.1.100) OR 3-oxoacyl reductase (EC 1.1.1.100)
Acetyl-CoA + ACP <=> CoA + Acetyl-ACP (rxn05349; conditional)
  requires: Acyl carrier protein OR [Acyl-carrier-protein] acetyl transferase of FASI (EC 2.3.1.38)
Malonyl-acyl-carrierprotein- + Acetyl-ACP => CO2 + Acetoacetyl-ACP + ACP (rxn05347; conditional)
  requires: (3-oxoacyl-[acyl-carrier-protein] synthase, KASII (EC 2.3.1.41) AND 3-oxoacyl-[acyl-carrier-protein] synthase, KASIII (EC 2.3.1.41)) OR 3-oxoacyl-[acyl-carrier-protein] synthase, KASI (EC 2.3.1.41) OR FIG138576: 3-oxoacyl-[ACP] synthase (EC 2.3.1.41) OR 3-oxoacyl-[acyl-carrier-protein] synthase of FASI (EC 2.3.1.41) OR 3-oxoacyl-[acyl-carrier-protein] synthase II (EC 2.3.1.41) OR 3-oxoacyl-[acyl-carrier-protein] synthase, KASII (EC 2.3.1.179) OR 3-oxoacyl-(acyl carrier protein) synthase (EC 2.3.1.41) OR 3-oxoacyl-[ACP] synthase (EC 2.3.1.41) FabV like OR 3-oxoacyl-[ACP] synthase
NADPH + 2 H+ + (2E)-Tetradecenoyl-[acp] => NADP + Myristoyl-ACP (rxn05351; conditional)
  requires: Enoyl-[acyl-carrier-protein] reductase [NADPH] (EC 1.3.1.10) OR Enoyl-[acyl-carrier-protein] reductase [NADPH, Si-specific] (EC 1.3.1.10) OR Enoyl-[acyl-carrier-protein] reductase [NADPH] (EC 1.3.1.104), FabL
NADPH + H+ + (2E)-Octenoyl-[acp] => NADP + Octanoyl-ACP (rxn05352; conditional)
  requires: Enoyl-[acyl-carrier-protein] reductase [NADPH] (EC 1.3.1.10) OR Enoyl-[acyl-carrier-protein] reductase [NADPH, Si-specific] (EC 1.3.1.10) OR Enoyl-[acyl-carrier-protein] reductase [NADPH] (EC 1.3.1.104), FabL
NADPH + 2 H+ + But-2-enoyl-[acyl-carrier protein] => NADP + Butyryl-ACP (rxn05353; conditional)
  requires: Enoyl-[acyl-carrier-protein] reductase [NADPH] (EC 1.3.1.10) OR Enoyl-[acyl-carrier-protein] reductase [NADPH, Si-specific] (EC 1.3.1.10) OR Enoyl-[acyl-carrier-protein] reductase [NADPH] (EC 1.3.1.104), FabL
NADPH + H+ + (2E)-Hexadecenoyl-[acp] => NADP + hexadecanoyl-acp (rxn05354; conditional)
  requires: Enoyl-[acyl-carrier-protein] reductase [NADPH] (EC 1.3.1.10) OR Enoyl-[acyl-carrier-protein] reductase [NADPH, Si-specific] (EC 1.3.1.10)
NADPH + 2 H+ + (2E)-Dodecenoyl-[acp] => NADP + Dodecanoyl-ACP (rxn05355; conditional)
  requires: Enoyl-[acyl-carrier-protein] reductase [NADPH] (EC 1.3.1.10) OR Enoyl-[acyl-carrier-protein] reductase [NADPH, Si-specific] (EC 1.3.1.10) OR Enoyl-[acyl-carrier-protein] reductase [NADPH] (EC 1.3.1.104), FabL
NADPH + 2 H+ + (2E)-Decenoyl-[acp] => NADP + Decanoyl-ACP (rxn05356; conditional)
  requires: Enoyl-[acyl-carrier-protein] reductase [NADPH] (EC 1.3.1.10) OR Enoyl-[acyl-carrier-protein] reductase [NADPH, Si-specific] (EC 1.3.1.10) OR Enoyl-[acyl-carrier-protein] reductase [NADPH] (EC 1.3.1.104), FabL
NADPH + H+ + (2E)-Hexenoyl-[acp] => NADP + Hexanoyl-ACP (rxn05357; conditional)
  requires: Enoyl-[acyl-carrier-protein] reductase [NADPH] (EC 1.3.1.10) OR Enoyl-[acyl-carrier-protein] reductase [NADPH, Si-specific] (EC 1.3.1.10) OR Enoyl-[acyl-carrier-protein] reductase [NADPH] (EC 1.3.1.104), FabL
CoA + H+ + hexadecanoyl-acp <=> Palmitoyl-CoA + ACP (rxn05458; conditional)
  requires: Malonyl CoA-acyl carrier protein transacylase (EC 2.3.1.39)
H+ + Malonyl-CoA + ACP <=> CoA + Malonyl-acyl-carrierprotein- (rxn05465; conditional)
  requires: Malonyl CoA-acyl carrier protein transacylase (EC 2.3.1.39) AND Acyl carrier protein
Octanoyl-ACP + Malonyl-acyl-carrierprotein- => CO2 + 3-oxodecanoyl-acp + ACP (rxn05343; conditional)
  requires: (3-oxoacyl-[acyl-carrier-protein] synthase, KASII (EC 2.3.1.41) AND 3-oxoacyl-[acyl-carrier-protein] synthase, KASIII (EC 2.3.1.41)) OR 3-oxoacyl-[acyl-carrier-protein] synthase, KASI (EC 2.3.1.41) OR 3-oxoacyl-[acyl-carrier-protein] synthase of FASI (EC 2.3.1.41) OR 3-oxoacyl-[acyl-carrier-protein] synthase II (EC 2.3.1.41) OR 3-oxoacyl-[acyl-carrier-protein] synthase, KASII (EC 2.3.1.179) OR 3-oxoacyl-(acyl carrier protein) synthase (EC 2.3.1.41) OR 3-oxoacyl-[ACP] synthase (EC 2.3.1.41) FabV like OR 3-oxoacyl-[ACP] synthase
H2O + hexadecanoyl-acp => Palmitate + ACP (rxn06033; conditional)
  requires: Acyl-ACP thioesterase OR Acyl-acyl carrier protein thioesterase (EC 3.1.2.14)
H2O + Octadecenoyl-ACP => Oleate + ACP (rxn06251; conditional)
H2O + Dodecanoyl-ACP => H+ + ddca + ACP (rxn06556; conditional)
  requires: Acyl-ACP thioesterase
NADPH + H+ + 3-Oxostearoyl-[acp] <=> NADP + 3-Hydroxystearoyl-[acp] (rxn07577; conditional)
3-Hydroxystearoyl-[acp] <=> H2O + (2E)-Octadecenoyl-[acp] (rxn07578; conditional)
NADH + H+ + (2E)-Octadecenoyl-[acp] <=> NAD + Stearoyl-[acyl-carrier protein] (rxn07579; conditional)
H2O + Decanoyl-ACP => H+ + Decanoate + ACP (rxn08433; conditional)
  requires: Acyl-ACP thioesterase
H2O + Myristoyl-ACP => H+ + Myristic acid + ACP (rxn08434; conditional)
H2O + Octanoyl-ACP => H+ + octanoate + ACP (rxn08438; conditional)
  requires: Acyl-ACP thioesterase
H2O + Octadecanoyl-ACP => ocdca + ACP (rxn09456; conditional)
Myristoyl-ACP + Malonyl-acyl-carrierprotein- => CO2 + 3-oxohexadecanoyl-acp + ACP (rxn05344; conditional)
  requires: (3-oxoacyl-[acyl-carrier-protein] synthase, KASII (EC 2.3.1.41) AND 3-oxoacyl-[acyl-carrier-protein] synthase, KASIII (EC 2.3.1.41)) OR 3-oxoacyl-[acyl-carrier-protein] synthase, KASI (EC 2.3.1.41) OR FIG138576: 3-oxoacyl-[ACP] synthase (EC 2.3.1.41) OR 3-oxoacyl-[acyl-carrier-protein] synthase of FASI (EC 2.3.1.41) OR 3-oxoacyl-[acyl-carrier-protein] synthase II (EC 2.3.1.41) OR 3-oxoacyl-[acyl-carrier-protein] synthase, KASII (EC 2.3.1.179) OR 3-oxoacyl-(acyl carrier protein) synthase (EC 2.3.1.41) OR 3-oxoacyl-[ACP] synthase (EC 2.3.1.41) FabV like OR 3-oxoacyl-[ACP] synthase
Dodecanoyl-ACP + Malonyl-acyl-carrierprotein- => CO2 + 3-oxotetradecanoyl-acp + ACP (rxn05345; conditional)
  requires: (3-oxoacyl-[acyl-carrier-protein] synthase, KASII (EC 2.3.1.41) AND 3-oxoacyl-[acyl-carrier-protein] synthase, KASIII (EC 2.3.1.41)) OR 3-oxoacyl-[acyl-carrier-protein] synthase, KASI (EC 2.3.1.41) OR 3-oxoacyl-[acyl-carrier-protein] synthase of FASI (EC 2.3.1.41) OR 3-oxoacyl-[acyl-carrier-protein] synthase II (EC 2.3.1.41) OR 3-oxoacyl-[acyl-carrier-protein] synthase, KASII (EC 2.3.1.179) OR 3-oxoacyl-(acyl carrier protein) synthase (EC 2.3.1.41) OR 3-oxoacyl-[ACP] synthase (EC 2.3.1.41) FabV like OR 3-oxoacyl-[ACP] synthase
Butyryl-ACP + Malonyl-acyl-carrierprotein- => CO2 + 3-Oxohexanoyl-[acp] + ACP (rxn05346; conditional)
  requires: (3-oxoacyl-[acyl-carrier-protein] synthase, KASII (EC 2.3.1.41) AND 3-oxoacyl-[acyl-carrier-protein] synthase, KASIII (EC 2.3.1.41)) OR 3-oxoacyl-[acyl-carrier-protein] synthase, KASI (EC 2.3.1.41) OR FIG138576: 3-oxoacyl-[ACP] synthase (EC 2.3.1.41) OR 3-oxoacyl-[acyl-carrier-protein] synthase of FASI (EC 2.3.1.41) OR 3-oxoacyl-[acyl-carrier-protein] synthase II (EC 2.3.1.41) OR 3-oxoacyl-[acyl-carrier-protein] synthase, KASII (EC 2.3.1.179) OR 3-oxoacyl-(acyl carrier protein) synthase (EC 2.3.1.41) OR 3-oxoacyl-[ACP] synthase (EC 2.3.1.41) FabV like OR 3-oxoacyl-[ACP] synthase OR 3-oxoacyl-(acyl-carrier-protein) synthase II OR 3-oxoacyl-(acyl-carrier-protein) synthase
Decanoyl-ACP + Malonyl-acyl-carrierprotein- => CO2 + 3-oxododecanoyl-acp + ACP (rxn05348; conditional)
  requires: (3-oxoacyl-[acyl-carrier-protein] synthase, KASII (EC 2.3.1.41) AND 3-oxoacyl-[acyl-carrier-protein] synthase, KASIII (EC 2.3.1.41)) OR 3-oxoacyl-[acyl-carrier-protein] synthase, KASI (EC 2.3.1.41) OR 3-oxoacyl-[acyl-carrier-protein] synthase of FASI (EC 2.3.1.41) OR 3-oxoacyl-[acyl-carrier-protein] synthase II (EC 2.3.1.41) OR 3-oxoacyl-[acyl-carrier-protein] synthase, KASII (EC 2.3.1.179) OR 3-oxoacyl-(acyl carrier protein) synthase (EC 2.3.1.41) OR 3-oxoacyl-[ACP] synthase (EC 2.3.1.41) FabV like OR 3-oxoacyl-[ACP] synthase
H+ + Hexanoyl-ACP + Malonyl-acyl-carrierprotein- => CO2 + 3-oxooctanoyl-acp + ACP (rxn05350; conditional)
  requires: (3-oxoacyl-[acyl-carrier-protein] synthase, KASII (EC 2.3.1.41) AND 3-oxoacyl-[acyl-carrier-protein] synthase, KASIII (EC 2.3.1.41)) OR 3-oxoacyl-[acyl-carrier-protein] synthase, KASI (EC 2.3.1.41) OR FIG138576: 3-oxoacyl-[ACP] synthase (EC 2.3.1.41) OR 3-oxoacyl-[acyl-carrier-protein] synthase of FASI (EC 2.3.1.41) OR 3-oxoacyl-[acyl-carrier-protein] synthase II (EC 2.3.1.41) OR 3-oxoacyl-[acyl-carrier-protein] synthase, KASII (EC 2.3.1.179) OR 3-oxoacyl-(acyl carrier protein) synthase (EC 2.3.1.41) OR 3-oxoacyl-[ACP] synthase (EC 2.3.1.41) FabV like OR 3-oxoacyl-[ACP] synthase OR 3-oxoacyl-(acyl-carrier-protein) synthase II OR 3-oxoacyl-(acyl-carrier-protein) synthase
Acetyl-CoA + Malonyl-acyl-carrierprotein- => CoA + CO2 + Acetoacetyl-ACP (rxn08766; gapfilling)
  requires: 3-oxoacyl-[acyl-carrier-protein] synthase, KASIII (EC 2.3.1.180)

The pathway above is Fatty acid biosynthesis.